MNXR148358: reaction in the MetaNetX namespace

Reaction: NADH + H(+) + phenylglyoxylate = mandelate + NAD(+)
Mass and charge balanced.
Compounds:
- NADH (MNXM10; chebi:57945), C21H27N7O14P2, charge -2, SMILES NC(=O)C1=CN([C@@H]2O[C@H](COP(=O)([O-])OP(=O)([O-])OC[C@H]3O[C@@H](N4C=NC5=C4N=CN=C5N)[C@H](O)[C@@H]3O)[C@@H](O)[C@H]2O)C=CC1
- H(+) (MNXM1; mnx:PROTON), H, charge 1, SMILES [H+]
- phenylglyoxylate (MNXM764; chebi:36656), C8H5O3, charge -1, SMILES O=C([O-])C(=O)C1=CC=CC=C1
- mandelate (MNXM726678; chebi:25147), C8H7O3, charge -1, SMILES O=C([O-])C(O)C1=CC=CC=C1
- NAD(+) (MNXM8; chebi:57540), C21H26N7O14P2, charge -1, SMILES NC(=O)C1=CC=C[N+]([C@@H]2O[C@H](COP(=O)([O-])OP(=O)([O-])OC[C@H]3O[C@@H](N4C=NC5=C4N=CN=C5N)[C@H](O)[C@@H]3O)[C@@H](O)[C@H]2O)=C1
EC numbers: 1.1; 1.1.1

The same reaction in each source database:
- SABIO-RK 9898: NADH + H+ + alpha-Oxo-benzeneacetic acid = NAD+ + Mandelate
